DOCK8: pathway-derived functional interactions
Reactome functional interaction network. Organism: Homo sapiens.

- DOCK8 acts on [catalysis] RHOJ.